UMP biosynthesis via salvage pathway in Mycobacterium marinum (strain ATCC BAA-535 / M)

Class: Pyrimidine metabolism

Sub-pathway: UMP from uracil
Step 1 of 1: Uracil phosphoribosyltransferase, gene upp (MMAR_1217), UniProt B2HDV9, EC 2.4.2.9
  UMP + diphosphate = 5-phospho-alpha-D-ribose 1-diphosphate + uracil [RHEA:13017]
  Cofactors: Mg(2+)
  Regulation: Allosterically activated by GTP.
  Evidence for the pathway: by sequence model
